Organism: Shewanella baltica (strain OS185)

Sub-pathway: UDP from UMP (UMPK route)
Step 1 of 1: Uridylate kinase, gene pyrH (Shew185_1447), UniProt A6WLA8, EC 2.7.4.22
  UMP + ATP = UDP + ADP [RHEA:24400]
  Regulation: Allosterically activated by GTP. Inhibited by UTP.
  Location: Cytoplasm
  Function: Catalyzes the reversible phosphorylation of UMP to UDP.
  Evidence for the pathway: by sequence model

Sub-pathway: CTP from UDP
Step 2 of 2: CTP synthase, gene pyrG (Shew185_3137), UniProt A6WR29, EC 6.3.4.2
  UTP + L-glutamine + ATP + H2O = CTP + L-glutamate + ADP + phosphate + 2 H(+) [RHEA:26426]
  L-glutamine + H2O = L-glutamate + NH4(+) [RHEA:15889]
  UTP + NH4(+) + ATP = CTP + ADP + phosphate + 2 H(+) [RHEA:16597]
  Regulation: Allosterically activated by GTP, when glutamine is the substrate; GTP has no effect on the reaction when ammonia is the substrate. The allosteric effector GTP functions by stabilizing the protein conformation that binds the tetrahedral intermediate(s) formed during glutamine hydrolysis. Inhibited by the product CTP, via allosteric rather than competitive inhibition.
  Evidence for the pathway: by sequence model

Pathway: CTP biosynthesis via de novo pathway (pyrimidine metabolism) in Shewanella baltica (strain OS185).
